Metabolic rearrangement in macrophage polarization to classically activated proinflammatory “M1” macrophages or alternatively activated anti-inflammatory “M2” macrophages
Macrophage Immunometabolism in Pulmonary Homeostasis and Chronic Lung Diseases. Cong Xie, et al. Int J Biol Sci. 2025;21(15). PMC12631069, F1

Metabolic rearrangement in macrophage polarization to classically activated proinflammatory “M1” macrophages or alternatively activated anti-inflammatory “M2” macrophages. Pro-inflammatory stimuli induce the activation of specific pathways through the stabilization of transcription factors such as nuclear factor (NF)-κB and hypoxia-inducible factor (HIF)-1α, which trigger the expression of markers like inducible nitric oxide synthase (iNOS), CD80, and CD86 and the release of tumor necrosis factor (TNF)-α, IL-1β, IL-6, IL-12, and IL-23. Cells undergo a metabolic reprogramming toward glycolysis, the pentose-phosphate pathway, and fatty acid synthesis. This associates to interruption of tricarboxylic acid (TCA) cycle, ROS formation and efflux of citrate, which supports nicotinamide adenine dinucleotide phosphate (NADPH) and prostaglandin (PG) E2 synthesis, and succinate, which stabilizes HIF-1α, thereby promoting lipopolysaccharide (LPS)-induced expression of IL-1β. Alternatively, anti-inflammatory “M2” macrophages are induced by cytokines such as IL-4 and IL-13, leading to activation of transcription factors like STAT6 and peroxisome proliferator-activated receptor-γ (PPAR-γ). These cells are characterized by the expression of markers such as arginase-1 (Arg1), CD206 (mannose receptor), and Ym1, and the secretion of anti-inflammatory mediators like IL-10 and TGF-β. M2 polarization is associated with enhanced oxidative metabolism, including increased fatty acid oxidation (FAO) and mitochondrial oxidative phosphorylation (OXPHOS), along with an intact TCA cycle. This metabolic profile supports cellular functions such as tissue repair, matrix remodeling, efferocytosis (clearance of dead cells), and resolution of inflammation. Additionally, metabolic regulators like carbohydrate kinase-like protein (CARKL) and PPAR-γ coactivator 1 β (PGC-1β) contribute to maintaining redox balance and limiting pro-inflammatory responses. ATP, adenosine triphosphate; ETC, electron transport chain; FAS, fatty acid synthesis; F6P, fructose-6-phosphate; Gln, glutamine; Glu, glutamic acid; GLUT, glucose transporter; G6P, glucose-6-phosphate; HRE, hypoxia response element; IFN-γ, interferon-γ; PPP, pentose phosphate pathway; TLR4, toll-like receptor 4

Possible Homo sapiens genes, matched automatically to the figure's text: TLR4, CD80, CD86, CD209, CD163, FAS, IL18, ARG1, MRC2, MRC1, CDH1, CXCL11, CXCL9, CXCL10, CCL17, CCL24, CCL18, CCL22, EGF
